Organism: Mus musculus
Source: miRTarBase
Content: experimentally tested microRNA to target interactions; genes are those of the organism named

Weak evidence from HITS-CLIP聽, PMID 24038734 (3):
Hmox1, Ankrd69, Txlna

microRNA: hsa-miR-93-3p
